Reaction: H+ + NADPH + O2 + (22S,24R)-22-Hydroxy-5alpha-ergostan-3-one <-> H2O + NADP+ + 3-Dehydro-6-deoxoteasterone (SABIO-RK)

Arabidopsis thaliana: 22alpha-hydroxysteroid 23-monooxygenase (EC 1.14.14.147), CYP90D1 (Q94IA6). Source: C-23 hydroxylation by Arabidopsis CYP90C1 and CYP90D1 reveals a novel shortcut in brassinosteroid biosynthesis (PMID 17138693).
  O2 + (22S,24R)-22-Hydroxy-5alpha-ergostan-3-one + NADPH + H+ => H2O + NADP+ + 3-Dehydro-6-deoxoteasterone
Arabidopsis thaliana: 22alpha-hydroxysteroid 23-monooxygenase (EC 1.14.14.147), CYP90C1 (Q9M066). Source: C-23 hydroxylation by Arabidopsis CYP90C1 and CYP90D1 reveals a novel shortcut in brassinosteroid biosynthesis (PMID 17138693).
  (22S,24R)-22-Hydroxy-5alpha-ergostan-3-one + O2 + NADPH + H+ => NADP+ + H2O + 3-Dehydro-6-deoxoteasterone